Relations of Homo sapiens ATRIP in PhosphoSitePlus, through Pathway Commons

ATRIP has its phosphorylation controlled by ATR [PMID 15451423]; CDK2 [PMID 17638878, 18212344, 18669648, 18691976, 19651622, 19664995 and 26 more].